Anatalline (cpd09205) in ModelSEED biochemistry

formula C15H18N3, charge 1, mass 239.0; SMILES c1cncc(C2CC[NH2+]C(c3cccnc3)C2)c1; InChIKey COWQBMIVVHLMNO-UHFFFAOYSA-O

Synonyms: 3,3'-(2,4-piperidindiyl)dipyridin; 3-(2-pyridin-3-ylpiperidin-4-yl)pyridine

KEGG C12454; MetaCyc CPD-21444

Consumed in:
- Anatalline => Anabasine (rxn04574)
- Anatalline => (-)-Anabasine (rxn15638)